2,3,5,4'-tetrahydroxystilbene-2-O-beta-D-glucopyranoside
Homo sapiens, Comparative Toxicogenomics Database, MeSH C000590846

Interactions in context:
- [2,3,5,4'-tetrahydroxystilbene-2-O-beta-D-glucopyranoside co-treated with NADP] results in decreased activity of CYP2C19 protein (PMID 36332690)
- Ticlopidine inhibits the reaction [[2,3,5,4'-tetrahydroxystilbene-2-O-beta-D-glucopyranoside co-treated with NADP] results in decreased activity of CYP2C19 protein] (PMID 36332690)
- [2,3,5,4'-tetrahydroxystilbene-2-O-beta-D-glucopyranoside co-treated with NADP] results in decreased activity of CYP3A4 protein (PMID 36332690)
- Ketoconazole inhibits the reaction [[2,3,5,4'-tetrahydroxystilbene-2-O-beta-D-glucopyranoside co-treated with NADP] results in decreased activity of CYP3A4 protein] (PMID 36332690)

Effects on cell and tissue processes:
- [[2,3,5,4'-tetrahydroxystilbene-2-O-beta-D-glucopyranoside co-treated with NADP] affects emodin metabolic process] which results in decreased hydroxylation of Emodin, in Microsomes, Liver (PMID 36332690)
